EC 1.1.1.1: alcohol dehydrogenase (BRENDA) (part 11 of 39)

Substrates and products (continued):
- hexanol + NAD+ -> n-hexanal + NADH (activity with ADH I, no activity with ADH II); Zymomonas mobilis [Kinoshita 1985]
- hydrocinnamaldehyde + NADH + H+ <=> hydrocinnamyl alcohol + NAD+ (12% activity compared to benzyl alcohol); Pseudomonas putida [Tasaki 2006]
- hydrocinnamyl alcohol + NAD+ <=> hydrocinnamaldehyde + NADH + H+ (31% activity compared to benzyl alcohol); Pseudomonas putida [Tasaki 2006]
- hydroxyacetone + NADH + H+ -> propane-1,2-diol + NAD+ (27% of the activity with N-benzyl-3-pyrrolidinone); Magnusiomyces capitatus [Yamada-Onodera 2007]
- isatin + NADH + H+ <=> ? + NAD+; Sulfolobus acidocaldarius, Sulfolobus acidocaldarius DSM 639 [Pennacchio 2010a]
- isatin + NADH -> ?; Sulfolobus acidocaldarius [Pennacchio 2010a]
- iso-propanol + NAD+ -> ? + NADH + H+; Geobacillus stearothermophilus [Guo 2019]
- iso-propanol + NAD+ -> isopropanal + NADH + H+; Saccharolobus solfataricus, Saccharolobus solfataricus P2 [Chong 2007]
- isoamylalcohol + NAD+ <=> 3-methylbutanal + NADH + H+; Geobacillus thermodenitrificans [Liu 2009]
- isoborneol + NAD+ -> ? (isoborneol is the best substrate in the oxidation reaction); Sulfolobus acidocaldarius [Pennacchio 2013a]
- isobutanal + NADH + H+ -> isobutanol + NAD+ (20% of the activity with glutaraldehyde); Pyrobaculum calidifontis [Ashraf 2017a]
- isobutyl alcohol + NAD+ -> ? + NADH; Homo sapiens [Burnell 1989]
- isobutyraldehyde + NADH + H+ -> isobutanol + NAD+; Saccharomyces cerevisiae, Saccharomyces cerevisiae BY47420 [Wang 2017]
- isobutyraldehyde + NADH + H+ <=> isobutanol + NAD+; Saccharolobus solfataricus [Pennacchio 2009]
- isopentan-1-ol + NAD+ -> isopentanal + NADH + H+ (34% of the activity with ethanol); Arabidopsis thaliana [Cheng 2013]
- isopentanol + NAD+ -> ? + NADH + H+ (low affinity); Euglena gracilis, Euglena gracilis Z [Palma-Gutierrez 2008]
- isopentenyl alcohol + NAD+ -> isopentanone + NADH; Homo sapiens [Burnell 1989]
- isopropanol + NAD+ -> acetone + NADH + H+; Saccharomyces cerevisiae [Park 2005]
- isopropanol + NAD+ -> acetone + NADH + H+ (low affinity); Euglena gracilis, Euglena gracilis Z [Palma-Gutierrez 2008]
- isopropanol + NAD+ <=> 2-propanone + NADH + H+; Thermus sp. [Hoellrigl 2008]
- isopropanol + NAD+ <=> propan-2-one + NADH + H+; Geobacillus thermodenitrificans [Liu 2009]
- L-glyceraldehyde + NAD+ -> ?; Sphingomonas sp. A1 [Beer 2018]
- levulinic acid + NADH + H+ -> ? (11% of activity with N-benzyl-3-pyrrolidinone); Devosia riboflavina [Kizaki 2008]
- m-chlorophenacyl chloride + NADH + H+ -> 2-chloro-1-(3-chlorophenyl)ethanol + NAD+ (4.6fold higher activity compared to activity with N-benzyl-3-pyrrolidinone); Devosia riboflavina [Kizaki 2008]
- m-nitrobenzaldehyde + NAD+ -> m-nitrobenzyl alcohol + NADH + H+ (substrate of class IV ADH); Homo sapiens [Jelski 2008a]
- m-nitrobenzaldehyde + NADH + H+ -> m-nitrobenzyl alcohol + NAD+; Rattus norvegicus [Julia 1987]
- m-nitrobenzaldehyde + NADH + H+ <=> m-nitrobenzyl alcohol + NAD+ (substrate of class IV ADH isozyme); Homo sapiens [Jelski 2009]
- mannitol + NAD+ -> ? + NADH + H+; Pyrobaculum calidifontis [Ashraf 2017a]
- methanol + NAD+ -> formaldehyde + NADH + H+; Homo sapiens, Oncorhynchus mykiss, Alligator mississippiensis, Corynebacterium glutamicum R, Picrophilus torridus, Geobacillus stearothermophilus, Geobacillus stearothermophilus DSM 2334 [Woronick 1975, Bauermeister 1978, Persson 1993, Kotrbova-Kozak 2007, Hess 2008, Guo 2019]
- methanol + NAD+ -> formaldehyde + NADH + H+ (16% activity compared to 1-propanol); Bacillus subtilis, Bacillus subtilis R5 [Ashraf 2017b]
- methanol + NAD+ -> formaldehyde + NADH + H+ (49.9% activity compared to ethanol); Thermoplasma acidophilum [Marino-Marmolejo 2009]
- methanol + NAD+ -> formaldehyde + NADH + H+ (activity detected with class II isoenzyme pi-ADH); Homo sapiens [Ditlow 1984]
- methanol + NAD+ -> formaldehyde + NADH + H+ (anodic enzyme form shows no activity); Homo sapiens [Bosron 1977]
- methanol + NAD+ -> formaldehyde + NADH + H+ (class I isoenzymes); Homo sapiens [Wagner 1983]
- methanol + NAD+ -> formaldehyde + NADH + H+ (class III isoenzyme chi-ADH shows no activity); Homo sapiens [Wagner 1984]
- methanol + NAD+ -> formaldehyde + NADH + H+ (low activity); Thermomicrobium roseum [Yoon 2002]
- methanol + NAD+ -> formaldehyde + NADH + H+ (no activity); Homo sapiens, Coturnix coturnix, Zymomonas mobilis, Zea mays, Sporotrichum pulverulentum, Meyerozyma guilliermondii, Meyerozyma guilliermondii B10-05 [Pares 1981, Nussrallah 1989, Wills 1981, Kinoshita 1985, Lai 1982, Rudge 1986, Indrati 1992]
- methanol + NAD+ -> formaldehyde + NADH + H+ (no activity at pH 7.5, slight activity at pH 10.8); Oryctolagus cuniculus [Hoshino 1985]
- methanol + NAD+ -> formaldehyde + NADH + H+ (no activity with class III enzyme); Homo sapiens [Dafeldecker 1986]
- methanol + NAD+ -> formaldehyde + NADH + H+ (no activity with isoenzyme beta3,beta3); Homo sapiens [Burnell 1989]
- methanol + NAD+ -> formaldehyde + NADH + H+ (oxidized by isoenzyme beta1,beta1); Homo sapiens [Burnell 1989]
- methanol + NAD+ -> formaldehyde + NADH + H+ (oxidized with ADH-3, no activity with ADH-1 and ADH-2); Rattus norvegicus [Julia 1987]
- methanol + NAD+ -> formaldehyde + NADH + H+ (reaction is catalyzed by the cathodic pyrazole-sensitive enzyme, no activity by the cathodic pyrazole-insensitive enzyme and by the anodic pyrazole-insensitive enzyme); Macaca mulatta [Dafeldecker 1981b]
- methanol + NAD+ -> formaldehyde + NADH + H+ (reaction is catalyzed by the pyrazole-sensitive enzyme, no activity with the pyrazole-insensitive enzyme); Saimiri sciureus [Dafeldecker 1981a]
- methanol + NAD+ -> formaldehyde + NADH + H+ (reaction is extremly weak); Candida sp. (in: Saccharomycetales), Candida sp. (in: Saccharomycetales) N-16 [Yabe 1992]
- methanol + NAD+ -> formaldehyde + NADH + H+ (weak activity with isoenzyme A2, no activity with isoenzyme B2 and C2); Mus musculus [Algar 1983]
- methanol + NAD+ <=> formaldehyde + NADH + H+; Saccharolobus solfataricus, Methylorubrum extorquens, Geobacillus thermodenitrificans, Geobacillus thermodenitrificans NG80-2 [Rella 1987, Koutsompogeras 2006, Liu 2009]
- methanol + NAD+ <=> formaldehyde + NADH + H+ (weak activity with isoenzyme A2, no activity with isoenzyme B2 and C2); Mus musculus [Algar 1983]
- methanol + NAD+ => formaldehyde + NADH + H+; Fragaria x ananassa [Koutsompogeras 2006]
- methyl 3-oxobutanoate + NADH + H+ -> methyl 3-hydroxybutanoate + NAD+; Acetobacter aceti, Gluconacetobacter diazotrophicus, Komagataeibacter medellinensis, Aminobacter aminovorans, Acetobacter senegalensis, Komagataeibacter xylinus, Komagataeibacter medellinensis NBRC 3288 [Shah 2018]
- methyl 3-oxobutanoate + NADH + H+ -> methyl 3-hydroxybutanoate + NAD+ (130% of the activity with phenyl trifluoromethyl ketone); Leifsonia sp. [Inoue 2005]
- methyl 4-bromo-3-oxobutanoate + NADH + H+ -> methyl 4-bromo-3-hydroxybutanoate + NAD+ (164% of the activity with phenyl trifluoromethyl ketone); Leifsonia sp. [Inoue 2005]
- methyl 4-chloro-3-oxobutanoate + NADH + H+ -> methyl 4-chloro-3-hydroxybutanoate + NAD+; Acetobacter aceti, Gluconacetobacter diazotrophicus, Komagataeibacter medellinensis, Aminobacter aminovorans, Acetobacter senegalensis, Komagataeibacter xylinus [Shah 2018]
- methyl acetoacetate + NADH + H+ <=> methyl 3-hydroxybutanoate + NAD+; [Candida] maris [Kawano 2011]
- methyl benzoylformate + NADH + H+ -> methyl (R)-(-)-mandelate + NAD+ (92% enantiomeric excess); Thermus thermophilus [Pennacchio 2008]
- methyl benzoylformate + NADH + H+ <=> methyl (S)-mandelate + NAD+ (product: 6 h, 100% conversion, 17% enantiomeric excess); Sulfolobus acidocaldarius [Pennacchio 2010a]
- methyl benzoylformate + NADH -> ? (about 35% of the activity compared to isatin); Sulfolobus acidocaldarius, Sulfolobus acidocaldarius DSM 639 [Pennacchio 2010a]
- methyl glyoxal + NADH + H+ -> ? (3.5fold higher activity compared to activity with N-benzyl-3-pyrrolidinone); Devosia riboflavina [Kizaki 2008]
- methyl o-chlorobenzoylformate + NADH + H+ <=> methyl (R)-o-chloromandelate + NAD+ (product: 6 h, 99% conversion, 72% enantiomeric excess); Sulfolobus acidocaldarius [Pennacchio 2010a]
- methyl o-chlorobenzoylformate + NADH -> ? (about 55% of the activity compared to isatin); Sulfolobus acidocaldarius [Pennacchio 2010a]
- methyl oxo(phenyl)acetate + NADH + H+ <=> methyl hydroxy(phenyl)acetate + NAD+ (57% of the activity with 2,2,2-trifluoroacetophenone); Thermus thermophilus [Pennacchio 2008]
- methyl pyruvate + NADH + H+ -> methyl 2-hydroxypropanoate + NAD+ (18.9fold higher activity compared to activity with N-benzyl-3-pyrrolidinone); Devosia riboflavina [Kizaki 2008]
- methyl pyruvate + NADH + H+ <=> methyl lactate + NAD+; [Candida] maris [Kawano 2011]
- methylbenzoylformate + NADH + H+ -> ? (13% of the activity with 2,2,2-trifluoroacetophenone); Thermus thermophilus [Pennacchio 2008]
- methylcrotonyl alcohol + NAD+ -> methylcrotonaldehyde + NADH; Mesocricetus auratus [Keung 1996]
- methylglyoxal + NADH + H+ -> ? + NAD+ (11.9% of the activity with acetaldehyde); Petroselinum crispum [Liang 1990]
- N-[4-(chloroacetyl)-2-nitrophenyl]acetamide + NADH + H+ -> N-[4-[(1R)-2-chloro-1-hydroxyethyl]-2-nitrophenyl]acetamide + NAD+ (production of N-[4-[(1R)-2-chloro-1-hydroxyethyl]-2-nitrophenyl]acetamide with 98% enantiomeric excess); Pyrococcus furiosus [Zhu 2009]
- N-benzyl-3-piperidone + NADH + H+ -> N-benzylpiperidin-3-ol + NAD+ (2.3fold higher activity compared to activity with N-benzyl-3-pyrrolidinone); Devosia riboflavina [Kizaki 2008]
- N-benzyl-3-pyrrolidinol + NAD+ -> 1-benzylpyrrolidin-3-one + NADH + H+ (33% of the activity with (S)-N-benzyl-3-pyrrolidinol); Magnusiomyces capitatus [Yamada-Onodera 2007]
- N-benzyl-3-pyrrolidinone + NADH + H+ <=> (R)-N-benzyl-3-pyrrolidinol + NAD+ ((R)-stereoselectivity of the reduction carried out with the heat-treated cells); Devosia riboflavina [Kizaki 2008]
- N-benzyl-3-pyrrolidinone + NADH + H+ <=> (S)-N-benzyl-3-pyrrolidinol + NAD+; Devosia riboflavina [Kizaki 2008]
- N-benzyl-3-pyrrolidinone + NADH + H+ <=> (S)-N-benzyl-3-pyrrolidinol + NAD+ ((S)-N-benzyl-3-pyrrolidinol is produced at an enantiomeric excess of more than 99.9%); Magnusiomyces capitatus [Yamada-Onodera 2007]
- N-benzyl-4-piperidone + NADH + H+ -> N-benzylpiperidin-4-ol + NAD+ (10.7fold higher activity compared to activity with N-benzyl-3-pyrrolidinone); Devosia riboflavina [Kizaki 2008]
- n-butanal + NADH + H+ -> n-butanol + NAD+; Corynebacterium glutamicum R [Kotrbova-Kozak 2007]
- n-butanol + NAD+ -> butanal + NADH (low activity); Thermomicrobium roseum [Yoon 2002]
- n-butanol + NAD+ -> butylaldehyde + NADH + H+; Homo sapiens [Jelski 2008a]
- n-butanol + NAD+ -> butyraldehyde + NADH; Saccharomyces cerevisiae [Vanni 2002]
- n-butanol + NAD+ -> n-butanal + NADH; Homo sapiens [Jelski 2008b]
- n-butanol + NAD+ -> n-butanal + NADH + H+; Corynebacterium glutamicum R [Kotrbova-Kozak 2007]
- n-butanol + NAD+ <=> butylaldehyde + NADH + H+; Homo sapiens [Jelski 2009]
- n-butanol + NAD+ <=> butyraldehyde + NADH + H+; Saccharolobus solfataricus [Pennacchio 2009]
- n-butanol + NAD+ <=> n-butanal + NADH; Saccharomyces cerevisiae [Leskovac 2002]
- n-butanol + NADH + H+ <=> butyraldehyde + NAD+; Geobacillus stearothermophilus [Kirmair 2015]
- n-butylaldehyde + NADH + H+ -> butanal + NAD+ (activity is 1.8fold higher than with N-benzyl-3-pyrrolidinone); Magnusiomyces capitatus [Yamada-Onodera 2007]
- n-butyraldehyde + NADH + H+ -> n-butanol + NAD+ (7.3fold higher activity compared to activity with N-benzyl-3-pyrrolidinone); Devosia riboflavina [Kizaki 2008]
- n-decanol + NAD+ <=> n-decanal + NADH; Saccharomyces cerevisiae [Leskovac 2002]
- n-hexanol + NAD+ <=> n-hexanal + NADH; Saccharomyces cerevisiae [Leskovac 2002]
- n-hexylaldehyde + NADH + H+ -> hexanal + NAD+ (activity is 1.6fold higher than with N-benzyl-3-pyrrolidinone); Magnusiomyces capitatus [Yamada-Onodera 2007]
- n-octylaldehyde + NADH + H+ -> n-octanol + NAD+ (activity is 1.7fold higher than with N-benzyl-3-pyrrolidinone); Magnusiomyces capitatus [Yamada-Onodera 2007]
- n-pentanol + NAD+ -> pentanal + NADH + H+; Corynebacterium glutamicum R [Kotrbova-Kozak 2007]
- n-pentylaldehyde + NADH + H+ <=> n-pentanol + NAD+; Zymomonas mobilis [Kinoshita 1985]
- n-propanol + NAD+ -> propanal + NADH; Equus caballus, Saccharomyces cerevisiae [LeBrun 2004, Vanni 2002]
- n-propanol + NAD+ -> propanal + NADH + H+; Saccharolobus solfataricus, Saccharolobus solfataricus P2 [Chong 2007]
- n-propanol + NAD+ -> propionaldehyde + NADH; Thermomicrobium roseum [Yoon 2002]
- n-propanol + NAD+ <=> n-propanal + NADH; Saccharomyces cerevisiae [Leskovac 2002]
- n-propanol + NAD+ <=> propanal + NADH + H+; Corynebacterium glutamicum R [Kotrbova-Kozak 2007]
- N-tert-butoxycarbonyl-3-pyrrolidinone + NADH + H+ -> (S)-N-tert-butoxycarbonyl-3-pyrrolidinol + NAD+ (production of (S)-N-tert-butoxycarbonyl-3-pyrrolidinol with 99.6% enantiomeric excess); Devosia riboflavina [Kizaki 2008]
- n-valeraldehyde + NADH + H+ -> n-pentanol + NAD+ (activity is 2.8fold higher than with N-benzyl-3-pyrrolidinone); Magnusiomyces capitatus [Yamada-Onodera 2007]
- nonyl aldehyde + NADH + H+ -> 1-nonanol + NAD+ (25% activity compared to benzyl alcohol); Pseudomonas putida [Tasaki 2006]
- nonylphenol polyethoxylate 9 + NAD+ -> ? + NADH (7% activity compared to benzyl alcohol); Pseudomonas putida [Tasaki 2006]
- octacosan-1-ol + NAD+ <=> octacosanal + NADH + H+; Geobacillus thermodenitrificans [Liu 2009]
- octadecan-1-ol + NAD+ <=> octadecanal + NADH + H+; Geobacillus thermodenitrificans [Liu 2009]
- octan-1-ol + NAD+ -> n-octanal + NADH; Homo sapiens, Macaca mulatta, Mus musculus, Rattus norvegicus, Coturnix coturnix, Zea mays, Meyerozyma guilliermondii, Alligator mississippiensis [Dafeldecker 1986, Wagner 1983, Ditlow 1984, Pares 1981, Dafeldecker 1981b, Algar 1983, Julia 1987, Nussrallah 1989, Lai 1982, Indrati 1992, Persson 1993]
- octan-1-ol + NAD+ -> n-octanal + NADH (activity with ADH I, no activity with ADH II); Zymomonas mobilis [Kinoshita 1985]
- octan-1-ol + NAD+ -> n-octanal + NADH (weak activity); Sporotrichum pulverulentum [Rudge 1986]
- octan-1-ol + NAD+ <=> octanal + NADH + H+; Geobacillus thermodenitrificans [Liu 2009]
- octan-2-ol + NAD+ -> octan-2-one + NADH; Homo sapiens, Scaptodrosophila lebanonensis [Wagner 1984, Winberg 1986]
- octan-2-ol + NAD+ -> octan-2-one + NADH ((R)-2-octanol and (S)-2-octanol); Equus caballus [Adolph 1991]
- octan-2-ol + NAD+ -> octan-2-one + NADH (weak activity); Sporotrichum pulverulentum [Rudge 1986]
- octanal + NADH + H+ -> octanol + NAD+; Homo sapiens, Rattus norvegicus, Coturnix coturnix [Wagner 1984, Julia 1987, Nussrallah 1989]
- octanol + NAD+ -> octanal + NADH; Mus musculus, Homo sapiens [Stroemberg 2004, Stroemberg 2002]
- octanol + NAD+ -> octanal + NADH + H+; Saccharomyces cerevisiae, Saccharomyces pastorianus, Columba livia [Pal 2009, Cederlund 2011]
- octanol + NAD+ -> octanal + NADH + H+ (immobilized and free HLAD show 100% reaction rate with octanol compared to ethanol at pH 8.8 and 30°C); Equus caballus [Cea 2009]
- octanol + NAD+ <=> octanal + NADH + H+; Scyliorhinus canicula [Cederlund 2011]
- octanol + NAD+ <=> octanal + NADH + H+ (product: 178% activity compared to cyclohexanone); Thermus sp. [Hoellrigl 2008]
- octyl aldehyde + NADH + H+ -> 1-octanol + NAD+ (29% activity compared to benzyl alcohol); Pseudomonas putida [Tasaki 2006]
- octylphenol polyethoxylate 2 + NAD+ -> ? + NADH (59% activity compared to benzyl alcohol); Pseudomonas putida [Tasaki 2006]
- octylphenol polyethoxylate 8 + NAD+ -> ? + NADH (7% activity compared to benzyl alcohol); Pseudomonas putida [Tasaki 2006]
- oxalacetic acid + NADH + H+ -> ? (14% of activity with N-benzyl-3-pyrrolidinone); Devosia riboflavina [Kizaki 2008]
- oxaloacetate + NADH + H+ <=> ? + NAD+; [Candida] maris [Kawano 2011]
- p-chlorobenzaldehyde + NADH + H+ -> p-chlorobenzyl alcohol + NAD+ (1.2fold higher activity compared to activity with N-benzyl-3-pyrrolidinone); Devosia riboflavina [Kizaki 2008]
- p-methoxybenzyl alcohol + NAD+ <=> p-methoxybenzaldehyde + NADH + H+; Saccharomyces cerevisiae, Saccharomyces pastorianus [Pal 2009]
- p-nitrobenzaldehyde + NADH + H+ <=> p-nitrobenzyl alcohol + NAD+ (substrate of isozyme ADH4); Homo sapiens [Jelski 2008c]
- p-nitrobenzaldehyde + NADH -> p-nitrobenzyl alcohol + NAD+; Mus musculus [Algar 1983]
- p-nitrobenzyloxycarbonyl-3-pyrrolidinone + NADH + H+ -> (S)-N-p-nitrobenzyloxycarbonyl-3-pyrrolidinol + NAD+ (production with 90.7% enantiomeric excess); Devosia riboflavina [Kizaki 2008]
- p-nitrophenyl octanoate + H2O -> p-nitrophenol + octanoate (acid-assisted nucleophilic catalysis involving the ammonium ion of Lys and the thiolate of Cys in the acyl-oxygen cleavage); Equus caballus [Tsai 1982]
- pentan-1-ol + NAD+ -> pentanal + NADH + H+ (75.6% of the activity with ethanol); Arabidopsis thaliana [Cheng 2013]
- pentan-1-ol + NAD+ -> pentanal + NADH + H+ (product: 76% of the activity with butan-2-ol); Geobacillus stearothermophilus [Guagliardi 1996]
- pentan-2-ol + NAD+ -> 2-pentanone + NADH; Scaptodrosophila lebanonensis, Saccharolobus solfataricus, Sporotrichum pulverulentum, Meyerozyma guilliermondii [Winberg 1986, Rella 1987, Rudge 1986, Indrati 1992]
- pentan-2-ol + NAD+ -> pentan-2-one + NADH + H+ (product: 9% of the activity with 2,3-butanediol); Pyrococcus furiosus [Machielsen 2006]
- pentan-2-ol + NAD+ -> pentan-2-one + NADH + H+ (product: 93% of the activity with butan-2-ol); Geobacillus stearothermophilus [Guagliardi 1996]
- pentan-2-ol + NAD+ <=> 2-pentanone + NADH ((R)-2-pentanol and (S)-2-pentanol); Equus caballus [Adolph 1991]
- pentan-3-ol + NAD+ -> 3-pentanone + NADH; Saccharolobus solfataricus [Rella 1987]
- pentan-3-ol + NAD+ <=> 3-pentanone + NADH; Equus caballus [Adolph 1991]
- pentan-3-ol + NAD+ <=> 3-pentanone + NADH + H+; Saccharolobus solfataricus [Pennacchio 2009]
- pentanal + NAD+ -> pentanone + NADH; Homo sapiens, Saimiri sciureus, Macaca mulatta, Sporotrichum pulverulentum, Equus caballus [Ditlow 1984, Wagner 1984, Bosron 1977, Burnell 1989, Dafeldecker 1981a, Dafeldecker 1981b, Kedishvili 1995, Rudge 1986, Weinhold 1995, Yin 1990]
- pentanal + NAD+ -> pentanone + NADH (oxidized by isoenzyme A2 and B2, no activity with isoenzyme C2); Mus musculus [Algar 1983]
- pentanal + NADH + H+ -> 1-pentanol + NAD+ (38% of the activity with glutaraldehyde); Pyrobaculum calidifontis [Ashraf 2017a]
- pentanal + NADH -> 1-pentanol + NAD+ + H+ (132% of the activity with phenyl trifluoromethyl ketone, in the reverse reaction 5% of the activity with 2-propanol); Leifsonia sp. [Inoue 2005]
- pentanol + NAD+ -> n-pentanal + NADH; Homo sapiens, Oryctolagus cuniculus, Rattus norvegicus, Coturnix coturnix, Scaptodrosophila lebanonensis, Chlamydomonas moewusii, Glycine max, Zea mays, Triticum turgidum, Triticum monococcum, Meyerozyma guilliermondii [Dafeldecker 1986, Hoshino 1985, Julia 1987, Nussrallah 1989, Winberg 1986, Grondal 1983, Tihanyi 1989, Lai 1982, Langston 1980, Langston 1979, Indrati 1992]
- pentanol + NAD+ -> n-pentanal + NADH (activity with ADH I, no activity with ADH II); Zymomonas mobilis [Kinoshita 1985]
- pentanol + NAD+ -> pentanal + NADH + H+; Saccharomyces cerevisiae, Saccharomyces pastorianus [Pal 2009]
- pentanol + NAD+ -> pentanal + NADH + H+ (about 10% of the activity with ethanol or 1-propanol); Haloferax volcanii, Haloferax volcanii DSM 3757 [Timpson 2012]
- pentanol + NAD+ <=> valeraldehyde + NADH + H+ (product: 240% activity compared to cyclohexanone); Thermus sp. [Hoellrigl 2008]
- phenyl trifluoromethyl ketone + NADH + H+ -> (S)-1-phenyltrifluoroethanol + NAD+ (product: more than 99% enantiomeric excess); Leifsonia sp. [Inoue 2005]

References:
[Dafeldecker 1986] Dafeldecker, W.P.; Vallee, B.L. Organ-specific human alcohol dehydrogenase: isolation and characterization of isozymes from testis (1986), Biochem. Biophys. Res. Commun., 134, 1056-1063.
[Woronick 1975] Woronick, C.L. Alcohol dehydrogenase from human liver (1975), Methods Enzymol., 41B, 369-374.
[Wagner 1983] Wagner, F.W.; Burger, A.R.; Vallee, B.L. Kinetic properties of human liver alcohol dehydrogenase: oxidation of alcohols by class I isoenzymes (1983), Biochemistry, 22, 1857-1863.
[Ditlow 1984] Ditlow, C.C.; Holmquist, B.; Morelock, M.M.; Vallee, B.L. Physical and enzymatic properties of a class II alcohol dehydrogenase isozyme of human liver: pi-ADH (1984), Biochemistry, 23, 6363-6368.
[Wagner 1984] Wagner, F.W.; Pares, X.; Holmquist, B.; Vallee, B.L. Physical and enzymatic properties of a class III isozyme of human liver alcohol dehydrogenase: chi-ADH (1984), Biochemistry, 23, 2193-2199.
[Bosron 1977] Bosron, W.F.; Li, T.K. Isolation and characterization of an anodic form of human liver alcohol dehydrogenase (1977), Biochem. Biophys. Res. Commun., 74, 85-91.
[Burnell 1989] Burnell, J.C.; Li, T.K.; Bosron, W.F. Purification and steady-state kinetic characterization of human liver beta 3 beta 3 alcohol dehydrogenase (1989), Biochemistry, 28, 6810-6815.
[Pares 1981] Pares, X.; Vallee, B.L. New human liver alcohol dehydrogenase forms with unique kinetic characteristics (1981), Biochem. Biophys. Res. Commun., 98, 122-130.
[Dafeldecker 1981a] Dafeldecker, W.P.; Pares, X.; Vallee, B.L.; Bosron, W.F.; Li, T.K. Simian liver alcohol dehydrogenase: isolation and characterization of isoenzymes from Saimiri sciureus (1981), Biochemistry, 20, 856-861.
[Dafeldecker 1981b] Dafeldecker, W.P.; Meadow, P.E.; Pares, X.; Vallee, B.L. Simian liver alcohol dehydrogenase: isolation and characterization of isoenzymes from Macaca mulatta (1981), Biochemistry, 20, 6729-6734.
[Adolph 1991] Adolph, H.W.; Maurer, P.; Schneider-Bernloehr, H.; Sartorius, C.; Zeppezauer, M. Substrate specificity and stereoselectivity of horse liver alcohol dehydrogenase. Kinetic evaluation of binding and activation parameters controlling the catalytic cycles of unbranched, acyclic secondary alcohols and ketones as substrates of the native and active-site-specific Co(II)-substituted enzyme (1991), Eur. J. Biochem., 201, 615-625.
[Tsai 1982] Tsai, C.S. Multifunctionality of liver alcohol dehydrogenase: kinetic and mechanistic studies of esterase reaction (1982), Arch. Biochem. Biophys., 213, 635-642.
[Hoshino 1985] Hoshino, T.; Ishigura, I.; Ohta, Y. Rabbit liver alcohol dehydrogenase: purification and properties (1985), J. Biochem., 97, 1163-1172.
[Algar 1983] Algar, E.M.; Seeley, T.L.; Holmes, R.S. Purification and molecular properties of mouse alcohol dehydrogenase isozymes (1983), Eur. J. Biochem., 137, 139-147.
[Julia 1987] Julia, P.; Farres, J.; Pares, X. Characterization of three isoenzymes of rat alcohol dehydrogenase. Tissue distribution and physical and enzymatic properties (1987), Eur. J. Biochem., 162, 179-189.
[Kedishvili 1995] Kedishvili, N.Y.; Bosron, W.F.; Stone, C.L.; Hurley, T.D.; Peggs, C.F.; Thomasson, H.R.; Popov, K.M.; Carr, L.G.; Edenberg, H.J.; Li, T.K. Expression and kinetic characterization of recombinant human stomach alcohol dehydrogenase. Active-site amino acid sequence explains substrate specificity copared with liver isozymes (1995), J. Biol. Chem., 270, 3625-3630.
[Bauermeister 1978] Bauermeister, A.; Sargent, J. Purification and properties of an alcohol dehydrogenase from the liver and intestinal caecum of rainbow trout (Salmo gairdnerii) (1978), Biochem. Soc. Trans., 6, 222-224.
[Nussrallah 1989] Nussrallah, B.A.; Dam, R.; Wagner, F.W. Characterization of Coturnix quail liver alcohol dehydrogenase enzymes (1989), Biochemistry, 28, 6245-6251.
[Winberg 1986] Winberg, J.O.; Hovik, R.; McKinley-McKee, J.S.; Juan, E.; Gonzalez-Duarte, R. Biochemical properties of alcohol dehydrogenase from Drosophila lebanonensis (1986), Biochem. J., 235, 481-490.
[Rella 1987] Rella, R.; Raia, C.A.; Pensa, M.; Pisani, F.M.; Gambacorta, A.; de Rosa, M.; Rossi, M. A novel archaebacterial NAD+-dependent alcohol dehydrogenase. Purification and properties (1987), Eur. J. Biochem., 167, 475-479.
[Wills 1981] Wills, C.; Kratofil, P.; Londo, D.; Martin, T. Characterization of the two alcohol dehydrogenases of Zymomonas mobilis (1981), Arch. Biochem. Biophys., 210, 775-785.
[Kinoshita 1985] Kinoshita, S.; Kakizono, T.; Kadota, K.; Das, K.; Taguchi, H. Purification of two alcohol dehydrogenases from Zymomonas mobilis and their properties (1985), Appl. Microbiol. Biotechnol., 22, 249-254.
[Grondal 1983] Grondal, E.J.M.; Betz, A.; Kreuzberg, K. Partial purification and properties of alcohol dehydrogenase from unicellular green alga Chlamydomonas moewusii (1983), Phytochemistry, 22, 1695-1699.
[Tihanyi 1989] Tihanyi, K.; Talbot, B.; Brzezinski, R.; Thirion, J.P. Purification and characterization of alcohol dehydrogenase from soybean (1989), Phytochemistry, 28, 1335-1338.
[Liang 1990] Liang, Z.Q.; Hayase, F.; Nishimura, T.; Kato, H. Purification and characterization of NAD-dependent alcohol dehydrogenase and NADH-dependent 2-oxoaldehyde reductase from parsley (1990), Agric. Biol. Chem., 54, 1717-1719.
[Lai 1982] Lai, Y.K.; Chandlee, J.M.; Scandalios, J.G. Purification and characterization of three non-allelic alcohol dehydrogenase isoenzymes in maize (1982), Biochim. Biophys. Acta, 706, 9-18.
[Langston 1980] Langston, P.J.; Pace, C.N.; Hart, G.E. Wheat alcohol dehydrogenase iszymes. Purification, characterization, and gene expression (1980), Plant Physiol., 65, 518-522.
[Langston 1979] Langston, P.J.; Hart, G.E.; Pace, C.N. Purification and partial characterization of alcohol dehydrogenase from wheat (1979), Arch. Biochem. Biophys., 196, 611-618.
[Yabe 1992] Yabe, M.; Shitara, K.; Kawashima, J.; Shinoyama, H.; Ando, A.; Fujii, T. Purification and properties of an alcohol dehydrogenase isozyme from a methanol-using yeast, Candida sp. N-16 (1992), Biosci. Biotechnol. Biochem., 56, 338-339.
[Rudge 1986] Rudge, J.; Bickerstaff, G.F. Purification and properties of an alcohol dehydrogenase from Sporotrichum pulverulentum (1986), Enzyme Microb. Technol., 8, 120-124.
[Indrati 1992] Indrati, R.; Ohita, Y. Purification and properties of alcohol dehydrogenase from a mutant strain of Candida guilliermondii (1992), Can. J. Microbiol., 38, 953-957.
[Weinhold 1995] Weinhold, E.G.; Benner, S.A. Engineering yeast alcohol dehydrogenase. Replacing Trp54 by Leu broadens substrate specificity (1995), Protein Eng., 8, 457-461.
[Keung 1996] Keung, W.M. Isolation and characterization of three alcohol dehydrogenase isozymes from Syrian golden hamster (1996), Alcohol. Clin. Exp. Res., 20, 213-220.
[Yin 1990] Yin, S.J.; Wang, M.F.; Liao, C.S.; Chen, C.M.; Wu, C.W. Identification of a human stomach alcohol dehydrogenase with distinctive kinetic properties (1990), Biochem. Int., 22, 829-835.
[Persson 1993] Persson, B.; Bergman, T.; Keung, W.M.; Waldenstroem, U.; Holmquist, B.; Vallee, B.L.; Joernvall, H. Basic features of class-I alcohol dehydrogenase variable and constant segments coordinated by inter-class and intra-class variabvility. Conclusions from characterization of the alligator enzyme (1993), Eur. J. Biochem., 216, 49-56.
[Stroemberg 2004] Stroemberg, P.; Svensson, S.; Berst, K.B.; Plapp, B.V.; Höög, J.O. Enzymatic mechanism of low-activity mouse alcohol dehydrogenase 2 (2004), Biochemistry, 43, 1323-1328.
[LeBrun 2004] LeBrun, L.A.; Park, D.H.; Ramaswamy, S.; Plapp, B.V. Participation of histidine-51 in catalysis by horse liver alcohol dehydrogenase (2004), Biochemistry, 43, 3014-3026.
[Stroemberg 2002] Stroemberg, P.; Svensson, S.; Hedberg, J.J.; Nordling, E.; Hoog, J.O. Identification and characterisation of two allelic forms of human alcohol dehydrogenase 2 (2002), Cell. Mol. Life Sci., 59, 552-559.
[Yoon 2002] Yoon, S.Y.; Noh, H.S.; Kim, E.H.; Kong, K.H. The highly stable alcohol dehydrogenase of Thermomicrobium roseum: purification and molecular characterization (2002), Comp. Biochem. Physiol. B, 132, 415-422.
[Leskovac 2002] Leskovac, V.; Trivic, S.; Pericin, D. The three zinc-containing alcohol dehydrogenases from bakers' yeast, Saccharomyces cerevisiae (2002), FEMS Yeast Res., 2, 481-494.
[Vanni 2002] Vanni, A.; Anfossi, L.; Pessione, E.; Giovannoli, C. Catalytic and spectroscopic characterisation of a copper-substituted alcohol dehydrogenase from yeast (2002), Int. J. Biol. Macromol., 30, 41-45.
[Inoue 2005] Inoue, K.; Makino, Y.; Itoh, N. Purification and characterization of a novel alcohol dehydrogenase from Leifsonia sp. strain S749: a promising biocatalyst for an asymmetric hydrogen transfer bioreduction (2005), Appl. Environ. Microbiol., 71, 3633-3641.
[Machielsen 2006] Machielsen, R.; Uria, A.R.; Kengen, S.W.; van der Oost, J. Production and characterization of a thermostable alcohol dehydrogenase that belongs to the aldo-keto reductase uperfamily (2006), Appl. Environ. Microbiol., 72, 233-238.
[Park 2005] Park, H.; Kidman, G.; Northrop, D.B. Effects of pressure on deuterium isotope effects of yeast alcohol dehydrogenase using alternative substrates (2005), Arch. Biochem. Biophys., 433, 335-340.
[Koutsompogeras 2006] Koutsompogeras, P.; Kyriacou, A.; Zabetakis, I. Characterizing NAD-dependent alcohol dehydrogenase enzymes of Methylobacterium extorquens and strawberry (Fragaria x ananassa cv. Elsanta) (2006), J. Agric. Food Chem., 54, 235-242.
[Tasaki 2006] Tasaki, Y.; Yoshikawa, H.; Tamura, H. Isolation and characterization of an alcohol dehydrogenase gene from the octylphenol polyethoxylate degrader Pseudomonas putida S-5 (2006), Biosci. Biotechnol. Biochem., 70, 1855-1863.
[Chong 2007] Chong, P.K.; Burja, A.M.; Radianingtyas, H.; Fazeli, A.; Wright, P.C. Proteome and transcriptional analysis of ethanol-grown Sulfolobus solfataricus P2 reveals ADH2, a potential alcohol dehydrogenase (2007), J. Proteome Res., 6, 3985-3994.
[Pennacchio 2008] Pennacchio, A.; Pucci, B.; Secundo, F.; La Cara, F.; Rossi, M.; Raia, C.A. Purification and characterization of a novel recombinant highly enantioselective short-chain NAD(H)-dependent alcohol dehydrogenase from Thermus thermophilus (2008), Appl. Environ. Microbiol., 74, 3949-3958.
[Kotrbova-Kozak 2007] Kotrbova-Kozak, A.; Kotrba, P.; Inui, M.; Sajdok, J.; Yukawa, H. Transcriptionally regulated adhA gene encodes alcohol dehydrogenase required for ethanol and n-propanol utilization in Corynebacterium glutamicum R (2007), Appl. Microbiol. Biotechnol., 76, 1347-1356.
[Hess 2008] Hess, M.; Antranikian, G. Archaeal alcohol dehydrogenase active at increased temperatures and in the presence of organic solvents (2008), Appl. Microbiol. Biotechnol., 77, 1003-1013.
[Jelski 2008a] Jelski, W.; Zalewski, B.; Szmitkowski, M. The activity of class I, II, III, and IV alcohol dehydrogenase (ADH) isoenzymes and aldehyde dehydrogenase (ALDH) in liver cancer (2008), Digest. Dis. Sci., 53, 2550-2555.
[Yamada-Onodera 2007] Yamada-Onodera, K.; Fukui, M.; Tani, Y. Purification and characterization of alcohol dehydrogenase reducing N-benzyl-3-pyrrolidinone from Geotrichum capitatum (2007), J. Biosci. Bioeng., 103, 174-178.
[Jelski 2008b] Jelski, W.; Zalewski, B.; Szmitkowski, M. Alcohol dehydrogenase (ADH) isoenzymes and aldehyde dehydrogenase (ALDH) activity in the sera of patients with liver cancer (2008), J. Clin. Lab. Anal., 22, 204-209.
[Kizaki 2008] Kizaki, N.; Yasohara, Y.; Nagashima, N.; Hasegawa, J. Characterization of novel alcohol dehydrogenase of Devosia riboflavina involved in stereoselective reduction of 3-pyrrolidinone derivatives (2008), J. Mol. Catal. B, 51, 73-80.
[Jelski 2008c] Jelski, W.; Szmitkowski, M. Alcohol dehydrogenase (ADH) and aldehyde dehydrogenase (ALDH) in the cancer diseases (2008), Clin. Chim. Acta, 395, 1-5.
[Hoellrigl 2008] Hoellrigl, V.; Hollmann, F.; Kleeb, A.C.; Buehler, K.; Schmid, A. TADH, the thermostable alcohol dehydrogenase from Thermus sp. ATN1: a versatile new biocatalyst for organic synthesis (2008), Appl. Microbiol. Biotechnol., 81, 263-273.
[Pal 2009] Pal, S.; Park, D.H.; Plapp, B.V. Activity of yeast alcohol dehydrogenases on benzyl alcohols and benzaldehydes: characterization of ADH1 from Saccharomyces carlsbergensis and transition state analysis (2009), Chem. Biol. Interact., 178, 16-23.
[Cea 2009] Cea, G.; Wilson, L.; Bolivar, J.; Markovits, A.; Illanes, A. Effect of chain length on the activity of free and immobilized alcohol dehydrogenase towards aliphatic alcohols (2009), Enzyme Microb. Technol., 44, 135-138.
[Jelski 2009] Jelski, W.; Orywal, K.; Panek, B.; Gacko, M.; Mroczko, B.; Szmitkowski, M. The activity of class I, II, III and IV of alcohol dehydrogenase (ADH) isoenzymes and aldehyde dehydrogenase (ALDH) in the wall of abdominal aortic aneurysms (2009), Exp. Mol. Pathol., 87, 59-62.
[Pennacchio 2009] Pennacchio, A.; Esposito, L.; Zagari, A.; Rossi, M.; Raia, C.A. Role of Tryptophan 95 in substrate specificity and structural stability of Sulfolobus solfataricus alcohol dehydrogenase (2009), Extremophiles, 13, 751-761.
[Palma-Gutierrez 2008] Palma-Gutierrez, H.; Rodriguez-Zavala, J.; Jasso-Chavez, R.; Moreno-Sanchez, R.; Saavedra, E. Gene cloning and biochemical characterization of an alcohol dehydrogenase from Euglena gracilis (2008), J. Eukaryot. Microbiol., 55, 554-561.
[Marino-Marmolejo 2009] Marino-Marmolejo, E.N.; De Leon-Rodriguez, A.; de la Rosa, A.P.; Santos, L. Heterologous expression and characterization of an alcohol dehydrogenase from the archeon Thermoplasma acidophilum (2009), Mol. Biotechnol., 42, 61-67.
[Pennacchio 2013a] Pennacchio, A.; Sannino, V.; Sorrentino, G.; Rossi, M.; Raia, C.A.; Esposito, L. Biochemical and structural characterization of recombinant short-chain NAD(H)-dependent dehydrogenase/reductase from Sulfolobus acidocaldarius highly enantioselective on diaryl diketone benzil (2013), Appl. Microbiol. Biotechnol., 97, 3949-3964.
[Pennacchio 2010a] Pennacchio, A.; Giordano, A.; Pucci, B.; Rossi, M.; Raia, C.A. Biochemical characterization of a recombinant short-chain NAD(H)-dependent dehydrogenase/reductase from Sulfolobus acidocaldarius (2010), Extremophiles, 14, 193-204.
[Kawano 2011] Kawano, S.; Yano, M.; Hasegawa, J.; Yasohara, Y. Purification and characterization of an NADH-dependent alcohol dehydrogenase from Candida maris for the synthesis of optically active 1-(pyridyl)ethanol derivatives (2011), Biosci. Biotechnol. Biochem., 75, 1055-1060.
[Cederlund 2011] Cederlund, E.; Hedlund, J.; Hjelmqvist, L.; Jonsson, A.; Shafqat, J.; Norin, A.; Keung, W.M.; Persson, B.; Joernvall, H. Characterization of new medium-chain alcohol dehydrogenases adds resolution to duplications of the class I/III and the sub-class I genes (2011), Chem. Biol. Interact., 191, 8-13.
[Timpson 2012] Timpson, L.M.; Liliensiek, A.K.; Alsafadi, D.; Cassidy, J.; Sharkeym M.A.; Liddell, S.; Allers, T.; Paradisi, F. A comparison of two novel alcohol dehydrogenase enzymes (ADH1 and ADH2) from the extreme halophile Haloferax volcanii (2012), Appl. Microbiol. Biotechnol., 97, 195-203.
[Kirmair 2015] Kirmair, L.; Seiler, D.L.; Skerra, A. Stability engineering of the Geobacillus stearothermophilus alcohol dehydrogenase and application for the synthesis of a polyamide 12 precursor (2015), Appl. Microbiol. Biotechnol., 99, 10501-10513.
[Guagliardi 1996] Guagliardi, A.; Martino, M.; Iaccarino, I.; De Rosa, M.; Rossi, M.; Bartolucci, S. Purification and characterization of the alcohol dehydrogenase from a novel strain of Bacillus stearothermophilus growing at 70°C (1996), Int. J. Biochem. Cell Biol., 28, 239-246.
[Cheng 2013] Cheng, F.; Hu, T.; An, Y.; Huang, J.; Xu, Y. Purification and enzymatic characterization of alcohol dehydrogenase from Arabidopsis thaliana (2013), Protein Expr. Purif., 90, 74-77.
[Wang 2017] Wang, H.; Xiao, D.; Zhou, C.; Wang, L.; Wu, L.; Lu, Y.; Xiang, Q.; Zhao, K.; Li, X.; Ma, M. YLL056C from Saccharomyces cerevisiae encodes a novel protein with aldehyde reductase activity (2017), Appl. Microbiol. Biotechnol., 101, 4507-4520.
[Ashraf 2017a] Ashraf, R.; Rashid, N.; Kanai, T.; Imanaka, T.; Akhtar, M. Pcal_1311, an alcohol dehydrogenase homologue from Pyrobaculum calidifontis, displays NADH-dependent high aldehyde reductase activity (2017), Extremophiles, 21, 1101-1110.
[Zhu 2009] Zhu, D.; Hyatt, B.; Hua, L. Enzymatic hydrogen transfer reduction of alpha-chloro aromatic ketones catalyzed by a hyperthermophilic alcohol dehydrogenase (2009), J. Mol. Catal. B, 56, 272-276 .
[Beer 2018] Beer, B.; Pick, A.; Doering, M.; Lommes, P.; Sieber, V. Substrate scope of a dehydrogenase from Sphingomonas species A1 and its potential application in the synthesis of rare sugars and sugar derivatives (2018), Microb. Biotechnol., 11, 747-758 .
[Shah 2018] Shah, S.; Agera, R.; Sharma, P.; Sunder, A.; Bajwa, H.; James, H.; Gaikaiwari, R.; Wangikar, P. Development of biotransformation process for asymmetric reduction with novel anti-Prelog NADH-dependent alcohol dehydrogenases (2018), Process Biochem., 70, 71-78 .
[Ashraf 2017b] Ashraf, R.; Rashid, N.; Basheer, S.; Aziz, I.; Akhtar, M. Glutathione-dependent formaldehyde dehydrogenase homolog from Bacillus subtilis strain R5 is a propanol-preferring alcohol dehydrogenase (2017), Biochemistry, 82, 13-23 .
[Guo 2019] Guo, X.; Feng, Y.; Wang, X.; Liu, Y.; Liu, W.; Li, Q.; Wang, J.; Xue, S.; Zhao, Z.K. Characterization of the substrate scope of an alcohol dehydrogenase commonly used as methanol dehydrogenase (2019), Bioorg. Med. Chem. Lett., 29, 1446-1449 .
[Liu 2009] Liu, X.; Dong, Y.; Zhang, J.; Zhang, A.; Wang, L.; Feng, L. Two novel metal-independent long-chain alkyl alcohol dehydrogenases from Geobacillus thermodenitrificans NG80-2 (2009), Microbiology, 155, 2078-2085 .